SF3B5 (splicing factor 3b, subunit 5, 10kDa)
Signalling relations curated in SPIKE. Organism: Homo sapiens.

- Member of: U2 snRNP (complex); SF3B (complex)
- Upstream: ATM regulates (effect not stated) SF3B5 by phosphorylation [Matsuoka 2007, PMID 17525332]
- Interacts with: SF3A2 [PMID 17332742]